ModE2 - Comamonadaceae
Comamonadaceae, RegPrecise 3

Biological process: Molybdopterin biosynthesis
Effector: Molybdate
Regulator family: ModE
Regulator type: Transcription factor
Regulation mode: repressor (activator)
Genomes: Polaromonas sp. JS666 (4 genes); Verminephrobacter eiseniae EF01-2 (1 genes); Delftia acidovorans SPH-1 (4 genes); Comamonas testosteroni KF-1 (3 genes); Variovorax paradoxus S110 (3 genes)
Most common sites: TTCGCTATATTTAATGGAATATAGCGAA, TTCGCTATATTCCATTAAATATAGCGAA, TACGTCGTATTCCATCGGATATGTCAAA, TTCATCGTATACGATTGAATATTTCGTA, TTCGCTGTAGCGATCCATGCATTGCGTA, AGTGTTATATTCCGTCAAATATAACGTG

Regulated gene orthologs, most conserved first:
- modA (Molybdenum ABC transporter, periplasmic molybdenum-binding protein ModA (TC 3.A.1.8.1)): 4 of 5 genomes (Bpro_2497, Daci_3883, CtesDRAFT_0892, Vapar_4069)
- modB (Molybdenum transport system permease protein ModB (TC 3.A.1.8.1)): 4 of 5 genomes (Bpro_2498, Daci_3882, CtesDRAFT_0893, Vapar_4070)
- modE2 (Molybdate-responsive transcriptional regulator ModE2, ModE family): 3 of 5 genomes (Bpro_2496, Veis_3515, Daci_4259)
- modC (Molybdenum transport ATP-binding protein ModC (TC 3.A.1.8.1)): 2 of 5 genomes (Bpro_2499, Vapar_4068)
- COG1720 (Conserved hypothetical protein): 2 of 5 genomes (Daci_4260, CtesDRAFT_0891)
